Activation of a primordial follicle is regulated by Hippo and Akt signaling
Biomechanics and mechanical signaling in the ovary: a systematic review. Jaimin S. Shah, et al. J Assist Reprod Genet. 2018 Jul;35(7):1135-1148. PMC6063820, F3

Activation of a primordial follicle is regulated by Hippo and Akt signaling. (A) Fragmentation force is likely transmitted through actin to activate the Hippo signaling pathway via Rho GTPase and Rho-associated protein kinase (ROCK). (B) This leads to a dephosphorylated yes-associated protein (YAP) and transcriptional coactivator with PDZ-binding motif (TAZ) which enables entry into the nucleus. (C) Simultaneously, the Akt (protein kinase B) pathway is also activated by the phosphorylation of phosphatidylinositol-4,5-bisphosphate (PIP2) to phosphatidylinositol-3,4,5-triphosphate (PIP3) that subsequently leads to Akt phosphorylation allowing it to enter the nucleus. (D) Upon entry, the forkhead box O3 (FOXO3) transcription factor, an essential mediator of follicle dormancy, is phosphorylated at the Akt site causing nuclear export into the cytoplasm. (E) The nuclear YAP/TAZ binds the transcriptional enhancer associate domain (TEAD) allowing for expression of growth factors (i.e., cysteine-rich protein 61 (CYR61/CCN1), connective tissue growth factor (CTGF/CCN2), and nephroblastoma overexpressed (NOV/CCN3)) and baculoviral inhibitors of apoptosis repeat containing (BIRC) proteins. CCN and BIRC are growth factors that lead to follicular activation and cell growth. The red arrows indicate pathways that are likely active to activate the follicle while gray arrows signify non-active steps. PI3K, phosphatidylinositol 3-kinase; PDK1, 3-phosphoinositide-dependent protein kinase-1; MST1/2, macrophage stimulating; SAV1, salvador 1; LATS1/2, large tumor-suppressor homolog*SUN1/2, transmembrane proteins; Nesprin, nuclear envelope spectrin repeat protein.

Automatic matches of the figure's words to Homo sapiens gene names (unchecked): PTEN, PDK1, FOXO3, RHO, LATS2, LATS1, MST1, SAV1
